Curated chemical-gene interactions, Comparative Toxicogenomics Database
Organism: Macaca mulatta

Interactions in context:
- [Amphetamine binds to and results in increased activity of TAAR1 protein] which results in increased abundance of the compound (PMID 15764732)
- [N-Methyl-3,4-methylenedioxyamphetamine binds to and results in increased activity of TAAR1 protein] which results in increased abundance of the compound (PMID 15764732)
- [phenethylamine binds to and results in increased activity of TAAR1 protein] which results in increased abundance of the compound (PMID 15764732)
- [Tyramine binds to and results in increased activity of TAAR1 protein] which results in increased abundance of the compound (PMID 15764732)

Compound: Cyclic AMP (MeSH D000242)
